Regulated entity: PCSK1
Type: protein
Organism: Homo sapiens
Identifier: P29120
Protein name: Neuroendocrine convertase 1

Curated causal relations that act on it:
- ATF1 (Cyclic AMP-dependent transcription factor ATF-1) increases the expression of PCSK1 by transcriptional regulation (indirect).
  Evidence (PMID 8999965; Homo sapiens): it was shown that both CREB-1 and ATF-1 transactivate the human PC1 promoter in transient transfection experiments.
- CREB1 (Cyclic AMP-responsive element-binding protein 1) increases the expression of PCSK1 by transcriptional regulation (indirect).
  Evidence (PMID 8999965; Homo sapiens): both CREB-1 and ATF-1 transactivate the human PC1 promoter in transient transfection experiments.
- MAFA (Transcription factor MafA) increases the expression of PCSK1 by transcriptional regulation (indirect).
  Evidence (PMID 17149590; Homo sapiens): the expression of important beta cell genes, e.g. those encoding solute carrier family 2 (facilitated glucose transporter), member 2 (formerly known as GLUT2), pancreatic and duodenal homeobox factor 1 (PDX1), NK6 transcription factor-related, locus 1 (NKX6-1), glucagon-like peptide 1 receptor (GLP1R), prohormone convertase 1/3 (PCSK1) and pyruvate carboxylase (PC), was regulated positively by MAFA and negatively by DN-MAFA.
- PAX6 (Paired box protein Pax-6) increases the expression of PCSK1 by transcriptional regulation (indirect).
  Evidence (PMID 19034419; Mus musculus): PAX6 can bind to the promoter and directly upregulate production of prohormone convertase (PC)1/3, an enzyme essential for conversion of proinsulin to insulin.